Pathway figure: Amino sugar metabolism, peptidoglycan synthesis and recycling, and the putative polymerization and secretion mechanisms involved in production of the chitin/chitosan-like bioflocculant
Paper: Biosynthetic Pathway and Genes of Chitin/Chitosan-Like Bioflocculant in the Genus Citrobacter. Masahiro Takeo, et al. Polymers (Basel). 2018 Mar;10(3):237. PMC6414854, F6

Caption: Amino sugar metabolism, peptidoglycan synthesis and recycling, and the putative polymerization and secretion mechanisms involved in production of the chitin/chitosan-like bioflocculant. These pathways and mechanisms are depicted based on information obtained from published reports [,,,]. Blue arrows and gene names indicate the proposed BF synthetic pathway and genes, respectively. Abbreviations: BF, bioflocculant; GlcN, glucosamine; GlcNAc, N-acetylglucosamine; MurNAc, N-acetylmuramic acid; P, phosphate; anh, anhydro.
